CHL1 interactions

Organism: Homo sapiens
Source: Reactome R-HSA-447041

Close homolog of L1 (CHL1) is a member of the L1 family of cell adhesion molecules expressed by subpopulations of neurons and glia in the central and peripheral nervous system. CHL1 like L1 promotes neuron survival and neurite outgrowth. CHL1 shares the basic structural arrangement of L1 family members yet in contrast to all the members it is not capable of forming homophilic adhesion. The second Ig-like domain of CHL1 contains the integrin interaction motif RGD rather than with in the sixth Ig-like domain as in L1, however the sixth Ig-like domain of CHL1 has another potential integrin binding motif DGEA. CHL1 binds NP-1 via the Ig1 sequence FASNRL to mdediate repulsive axon guidance to Sema3A. CHL1 is the only L1 family member with an altered sequence (FIGAY) in the ankyrin-binding domain, and it lacks the sorting/endocytosis RSLE motif, which is characteristic of other L1 family members.
Evidence (PubMed): 10662501, 19356150

Parent pathway: L1CAM interactions

Steps (the source gives no order):

Reaction 1: CHL1 interacts with beta1 integrins
CHL1 + Integrin alpha1beta1, alpha2beta1, alpha10beta1 => CHL1:alpha1beta1/alpha2beta1 integrins
Location: plasma membrane
CHL1 interacts with alpha1beta1/alpha2beta1 integrins in cis on the cell surface and promotes intracellular signaling, which stimulates cell migration on extracellular matrix proteins such as collagen-I. The integrin interaction motif, DGEA in the Ig6 domain of CHL1, is necessary to potentiate migration to collagen-I. CHL1 interacts with integrins to mediate radial migration of neural precursors in the development neocortex, and suppresses neuronal branching during migration.
Where:
  Integrin alpha1beta1, alpha2beta1, alpha10beta1 = any of ITGA2:ITGB1, ITGA1:ITGB1, Integrin alpha10beta1
  ITGA2:ITGB1 = complex of ITGB1, ITGA2
  ITGA1:ITGB1 = complex of ITGA1, ITGB1
  Integrin alpha10beta1 = complex of ITGB1, ITGA10
  CHL1:alpha1beta1/alpha2beta1 integrins = complex of CHL1, Integrin alpha1beta1, alpha2beta1, alpha10beta1
Evidence (PubMed): 12721290, 15504324

Reaction 2: CHL1 interacts with contactin-6
CHL1 + CNTN6 => CHL1:CNTN6
Location: plasma membrane
Close homolog of L1 (CHL1), associates with Contactin-6/NB-3, a member of the F3/contactin family of neural recognition molecules, and enhances its cell surface expression. CHL1 and NB3 may engage in a cis-interaction and form a coreceptor/adhesion complex on the neuronal surface.
CHL1/NB3 clustering activates protein tyrosine phosphatase alpha (PTP alpha), which dephosphorylates and activates Fyn. Both PTP alpha and Fyn are required for proper apical dendrite orientation of deep layer pyramidal neurons.
Where:
  CHL1:CNTN6 = complex of CHL1, CNTN6
Evidence (PubMed): 18760361

Reaction 3: CHL1 interacts with Ankyrin-G
CHL1 [plasma membrane] + ANK1 [cytosol] => CHL1:Ankyrin-G [plasma membrane]
CHL1 associates with the sub-membranous actin cytoskeleton through a motif for binding the spectrin adaptor protein ankyrin in the cytoplasmic domain (F1181IGAY), which is somewhat different from L1 (F1224IGQY).
Where:
  CHL1:Ankyrin-G = complex of CHL1, ANK1

Reaction 4: CHL1 interacts with NRP1
CHL1 + NRP1 => CHL1:NRP1
Location: plasma membrane
CHL1 binds the Sema3A receptor, Neuropilin-1 (NP-1), via a conserved sequence in the Ig1 domain, and acts as obligate coreceptor to mediate Sema3A-induced growth cone collapse and axon repulsion.
Where:
  CHL1:NRP1 = complex of CHL1, NRP1
Evidence (PubMed): 18077678

Reaction 5: CHL1 interacts with HSP7C
CHL1 [plasma membrane] + ADP [cytosol] + HSPA8(2-646) [cytosol] => CHL1:HSP7C [plasma membrane]
CHL1 accumulates in the presynaptic plasma membrane and it recruits heat shock cognate 71 kDa protein (HSP7C/HSC70), in an ADP dependent manner. HSC70 interacts with the intracellular domain of CHL1. Upon synapse activation, CHL1 along with HSC70 is endocytosed and is targeted to synaptic vesicles (SVs). In synapses, HSC70 regulates uncoating of synaptic vesicles (SVs) in the clathrin-dependent recycling pathway (Leshchyns'ka et al. 2006, Zinsmaier & Bronk 2001).
Where:
  CHL1:HSP7C = complex of CHL1, ADP, HSPA8(2-646)
Evidence (PubMed): 17178404

Genes (9): ANK1, CHL1, CNTN6, HSPA8, ITGA1, ITGA10, ITGA2, ITGB1, NRP1